Organism: Bos taurus
Type: enzyme
EC: 2.7.7.19
General function: Involved in ATP binding
Specific function: Cytoplasmic poly(A) RNA polymerase that adds successive AMP monomers to the 3'-end of specific RNAs, forming a poly(A) tail. In contrast to the canonical nuclear poly(A) RNA polymerase, it only adds poly(A) to selected cytoplasmic mRNAs. Does not play a role in replication-dependent histone mRNA degradation. Adds a single nucleotide to the 3' end of specific miRNAs, monoadenylation stabilizes and prolongs the activity of some but not all miRNAs.

## Associated metabolites
Pyrophosphate

Protein: Poly(A) RNA polymerase GLD2 (gene PAPD4, UniProt Q2HJ44, BMDBP01110)